Pathway: oxidative phosphorylation
Organism: Sapajus apella (Brown-capped capuchin) (Cebus apella)

Class: Energy metabolism

Member: Cytochrome c oxidase subunit 4 isoform 1, mitochondrial, gene COX4I1, UniProt O46589
  Location: Mitochondrion inner membrane; Single-pass membrane protein
  Function: Component of the cytochrome c oxidase, the last enzyme in the mitochondrial electron transport chain which drives oxidative phosphorylation. The respiratory chain contains 3 multisubunit complexes succinate dehydrogenase (complex II, CII), ubiquinol-cytochrome c oxidoreductase (cytochrome b-c1 complex, complex III, CIII) and cytochrome c oxidase (complex IV, CIV), that cooperate to transfer electrons derived from NADH and succinate to molecular oxygen, creating an electrochemical gradient over the inner membrane that drives transmembrane transport and the ATP synthase. Cytochrome c oxidase is the component of the respiratory chain that catalyzes the reduction of oxygen to water. Electrons originating from reduced cytochrome c in the intermembrane space (IMS) are transferred via the dinuclear copper A center (CU(A)) of subunit 2 and heme A of subunit 1 to the active site in subunit 1, a binuclear center (BNC) formed by heme A3 and copper B (CU(B)). The BNC reduces molecular oxygen to 2 water molecules using 4 electrons from cytochrome c in the IMS and 4 protons from the mitochondrial matrix.
  Evidence for the pathway: by similarity
